Processing, maturation and transport of oxytocin (OXT) hormone (Human).
GO-CAM causal activity model. Organism: Homo sapiens.

Steps, upstream to downstream:
1. serine-type endopeptidase activity, enabled by PCSK2 [PMID 7626024]
   input: OXT [GO_REF:0000024]
   part of: peptide hormone processing [GO_REF:0000024]
   directly positively regulates (+) step 2 (PAM peptidylglycine monooxygenase activity) [PMID 7626024]

2. peptidylglycine monooxygenase activity, enabled by PAM [PMID 2357221]
   input: OXT [GO_REF:0000024]
   part of: peptide amidation (part of protein maturation) [PMID 2357221]
   provides input for step 3 (PAM peptidylamidoglycolate lyase activity) [PMID 2357221]

3. peptidylamidoglycolate lyase activity, enabled by PAM [PMID 2357221]
   input: OXT [GO_REF:0000024]
   part of: peptide amidation (part of protein maturation) [PMID 2357221]
   provides input for step 4 (OXT protein carrier activity) [PMID 2357221]

4. protein carrier activity, enabled by OXT [GO_REF:0000024]
   input: OXT [GO_REF:0000024]
   occurs in: secretory granule [GO_REF:0000024]
   part of: hormone transport [GO_REF:0000024]
   directly positively regulates (+) step 5 (OXT neurohypophyseal hormone activity) [GO_REF:0000024]

5. neurohypophyseal hormone activity, enabled by OXT [PMID 15931222]
   occurs in: extracellular region [GO_REF:0000024]
   part of: social behavior [PMID 15931222]

Gene products: OXT, PAM, PCSK2